Preparation of Imidazopyrimidinones
Recent Syntheses of PI3K/Akt/mTOR Signaling Pathway Inhibitors. Mark E. Welker, et al. Bioorg Med Chem. ;21(14):4063-4091. PMC3711139, F17
